MNXR118762: protein S-acyltransferase

Reaction: hexadecanoyl-CoA (MNXM1106160) + [Protein]-L-cysteine (MNXM73306) = S-hexadecanoyl-L-cysteine residue (MNXM146228) + CoA (MNXM727276)
Not balanced or not checked.
EC numbers: 2.3.1.225 (protein S-acyltransferase)

The same reaction in each source database:
- MetaCyc RXN-14554: palmitoyl-CoA + a [protein]-L-cysteine => a [protein]-S-palmitoyl-L-cysteine + coenzyme A
